Significance of interferon signaling based on mRNA-microRNA integration and plasma protein analyses in critically ill COVID-19 patients
Significance of interferon signaling based on mRNA-microRNA integration and plasma protein analyses in critically ill COVID-19 patients. Yuki Togami, et al. Mol Ther Nucleic Acids. 2022 Jul 13 ;29:343-353. PMC9278015, F4

The activated interferon pathway predicted by ingenuity pathway analysismRNAs and miRNAs with FDR < 0.1, |log2 fold change| > 0.6 were included in the activated interferon pathway.

Automatic matches of the figure's words to Homo sapiens gene names (unchecked): HLA-DRB1, MIR7704, FITM2
